Organism: Mus musculus

Ligands in cell-cell communication lists:
Lama1 (Laminin subunit alpha-1): listed by CellChatDB v2, NicheNet v1, OmniPath ligrecextra; LAMININ signalling; ecm-receptor; KEGG: mmu04512; stimulation
Lama2 (Laminin subunit alpha-2): listed by CellChatDB v2, OmniPath ligrecextra; LAMININ signalling; ecm-receptor; KEGG: mmu04512; stimulation
Lama4 (Laminin subunit alpha-4): listed by CellChatDB v2, OmniPath ligrecextra; LAMININ signalling; ecm-receptor; KEGG: mmu04512; stimulation
Lama5 (Laminin subunit alpha-5): listed by CellChatDB v2, OmniPath ligrecextra; LAMININ signalling; ecm-receptor; KEGG: mmu04512; stimulation; PMID 10617638
Lamb1 (Laminin subunit beta-1): listed by CellChatDB v2, OmniPath ligrecextra; LAMININ signalling; ecm-receptor; KEGG: mmu04512; stimulation
Lamb2 (Laminin subunit beta-2): listed by CellChatDB v2, OmniPath ligrecextra; LAMININ signalling; ecm-receptor; KEGG: mmu04512; stimulation
Lamb3 (Laminin subunit beta-3): listed by CellChatDB v2, OmniPath ligrecextra; LAMININ signalling; ecm-receptor; KEGG: mmu04512; stimulation
Lamc3 (Laminin subunit gamma-3): listed by CellChatDB v2, OmniPath ligrecextra; LAMININ signalling; ecm-receptor; KEGG: mmu04512; stimulation
F8VQJ3: listed by OmniPath ligrecextra; stimulation
G5E874: listed by OmniPath ligrecextra; stimulation
Lama3 (Laminin subunit alpha-3): listed by CellChatDB v2; LAMININ signalling; ecm-receptor; KEGG: mmu04512
Lamc1 (Laminin subunit gamma-1): listed by CellChatDB v2; LAMININ signalling; ecm-receptor; KEGG: mmu04512
Lamc2 (Laminin subunit gamma-2): listed by CellChatDB v2; LAMININ signalling; ecm-receptor; KEGG: mmu04512

Receptor: Sv2a
Protein name: Synaptic vesicle glycoprotein 2A